Main signaling pathways affected in high-grade gliomas
Molecular and genetic pathways in gliomas: the future of personalized therapeutics. Ryan Grant, et al. CNS Oncol. 2014 Mar;3(2):123-136. PMC6128202, Figure 1

Receptor tyrosine kinases (i.e., EGFR, VEGFR, PDGFR) signal through a MAPK cascade to promote cell proliferation, survival, angiogenesis, and differentiation. In gliomas, this pathway is mutated such that it is deregulated and overactivated, leaving DNA transcription unchecked. NF-1 is normally a brake that inhibits Ras, but is often mutated in gliomas and thus is nonfunctional. The tyrosine kinases also signal through PI3K, which phosphorylates PIP2 to the active PIP3, which goes on to activate nuclear transcription through mTOR. This pathway is kept in check by PTEN, but mutations in gliomas result in constitutively active PI3K or an inactive PTEN. NF-κB is normally found in the cytoplasm bound with an inhibitor-α, but when activated the inhibitor-α and the free NF-kB can then translocate to the nucleus to regulate transcription. Notch pathway activation results in the cleavage of the cytoplasmic domain of the transmembrane receptor by γ-secretase, which then translocates to the nucleus to affect transcription. In terms of direct nuclear regulation, p53 is mutated in a majority of gliomas and DNA damage goes unregulated allowing continuously new mutations to occur. Lastly, Rb is a brake that keeps transcription off and is normally inhibited by cyclins that promote transcription. p16 normally inhibits the cyclin proteins to keep the cycle in check, but p16 is often mutated in gliomas, thereby leading to deregulated proliferation. In the end, all the various treatment strategies discussed go after one of these cascades either directly or indirectly.EGFR: EGF receptor; PDGFR: PDGF receptor; PIP2: Phosphatidylinositol 4,5-bisphosphate; PIP3: Phosphatidylinositol 3,4,5-bisphosphate; PTEN: Phosphate and tensin homolog; VEGFR: VEGF receptor.

Automatic matches of the figure's words to Homo sapiens gene names (unchecked): NOTCH4, NOTCH1, CDKN2A, NF1, NFKB1, NOTCH2, MTOR, NOTCH3, TP53, PIK3CG, PIK3R3, KDR, MAPK3, PDGFRA, MAP2K2, MAPK9, MAPK10, MAPK8, MAPK11, SIRT2, PDGFRB, HDAC6, HDAC5, FLT4, CDK4, CCND1, CCND2, CCND3, EGFR, MAPK1, RAF1, BRAF, HRAS, KRAS, PIK3R6, PIK3R5, PIK3R4, PIK3CA, PIK3CB, PIK3CD, HDAC2, SIRT7, ARAF, MAPK13, MAPK12, MAP2K3, MAP2K6, NRAS, FLT1, MAPK14, AKT1, AKT3, SIRT1, HDAC1, HDAC11, SIRT6, HDAC7, HDAC8, AKT2, MAP2K7, MAP2K4, MAP2K1, HDAC9, SIRT4, SIRT3, HDAC3, SIRT5, HDAC10, MAP2K5, NFKBIA, HDAC4
